Reaction: hydrogen sulfide + O-Phosphoseryl-tRNA(Cys) = L-Cysteinyl-tRNA(Cys) + phosphate
Not balanced or not checked.
Compounds:
- hydrogen sulfide (MNXM1366460; chebi:29919), HS, charge -1, SMILES [H][S-]
- O-Phosphoseryl-tRNA(Cys) (MNXM733807; keggC:C17022), C18H31NO21P3*3, charge 0, SMILES [*][C@@H]1O[C@H](COP(=O)(O)O[C@H]2[C@@H](O)[C@H]([*])O[C@@H]2COP(=O)(O)O[C@H]2[C@@H](O)[C@H]([*])O[C@@H]2CO)[C@@H](OC(=O)[C@@H](N)COP(=O)(O)O)[C@H]1O
- L-Cysteinyl-tRNA(Cys) (MNXM729657; keggC:C03125), C23H34N6O17P2S*2, charge 0, SMILES [*][C@@H]1O[C@H](CO)[C@@H](OP(=O)(O)OC[C@H]2O[C@@H]([*])[C@H](O)[C@@H]2OP(=O)(O)OC[C@H]2O[C@@H](N3C=NC4=C3N=CN=C4N)[C@H](OC(=O)[C@@H](N)CS)[C@@H]2O)[C@H]1O
- phosphate (MNXM9; chebi:43474), HO4P, charge -2, SMILES [H]OP(=O)([O-])[O-]

The same reaction in each source database:
- KEGG: O-Phosphoseryl-tRNA(Cys) + Hydrogen sulfide <=> L-Cysteinyl-tRNA(Cys) + Orthophosphate

Names: O-phospho-L-seryl-tRNACys:hydrogen sulfide 2-aminopropanoate transferase; O-phosphoseryl-tRNA(Cys):hydrogen-sulfide 2-amino-2-[tRNA(Cys)-carbonyl]ethyltransferase; O-phospho-L-seryl-tRNA:Cys-tRNA synthase
EC numbers: 2.5.1.73 (O-phospho-L-seryl-tRNA:Cys-tRNA synthase)
Source identifiers: KEGG R08577
MetaNetX MNXR112109
